(2S)-4-(prop-1-en-1-yl)-2,3-dihydro-1H-pyrrole-2-carboxylate (cpd47310) in ModelSEED biochemistry

formula C8H11NO2, charge 0, mass 153.18; SMILES C/C=C/C1=C[NH2+][C@H](C(=O)[O-])C1; InChIKey PCLVGMMUQHMCRN-AIYRYJHASA-N

MetaCyc CPD-22824

Formed in:
- S-Adenosyl-L-methionine + (2S)-4-ethenyl-2,3-dihydro-1H-pyrrole-2-carboxylate <=> S-Adenosyl-homocysteine + H+ + (2S)-4-(prop-1-en-1-yl)-2,3-dihydro-1H-pyrrole-2-carboxylate (rxn60432)
Consumed in:
- (2S)-4-(prop-1-en-1-yl)-2,3-dihydro-1H-pyrrole-2-carboxylate <=> H+ + (2S)-4-propylidene-2,3-dihydropyrrole-2-carboxylate (rxn57826)